Ortholog: dynein light chain roadblock-type
KEGG ortholog K10419
Symbol: DYNLRB, DNCL2

[Pathways]
Phagosome (map04145)
Motor proteins (map04814)
Salmonella infection (map05132)

[Functional classification]
KEGG Orthology (KO) > Brite Hierarchies > Protein families: genetic information processing > Membrane trafficking
KEGG Orthology (KO) > Brite Hierarchies > Protein families: signaling and cellular processes > Cilium and associated proteins
KEGG Orthology (KO) > Brite Hierarchies > Protein families: signaling and cellular processes > Cytoskeleton proteins
Membrane trafficking > Endosome - Golgi transport > Rab GTPases and associated proteins > Rab associated proteins
Cilium and associated proteins > Motile cilia and associated proteins > Dynein arm
Cytoskeleton proteins > Eukaryotic cytoskeleton proteins > Microtubules > Tubulin-binding proteins > Dyneins

[Genes in model organisms]
Homo sapiens (human): DYNLRB2, DYNLRB1
Mus musculus (house mouse): Dynlrb1, Dynlrb2
Drosophila melanogaster (fruit fly): robl62A, robl, CG10822, CG10834, robl22E, Dmel_CG15171, CG16837, CG31275, robls54B
Caenorhabditis elegans (nematode): dyrb-1
Rattus norvegicus (rat): Dynlrb1, Dynlrb2
Danio rerio (zebrafish): dynlrb2, dynlrb1

[References]
Jin Q et al. Requirement for protein kinase A in the phosphorylation of the TGFbeta receptor-interacting protein km23-1 as a component of TGFbeta downstream effects. Exp Cell Res 319:897-907 (2013) doi:10.1016/j.yexcr.2012.12.029
